Type: synthetic organic

Targets:
1. B-Raf proto-oncogene, serine/threonine kinase [BRAF] (inhibitor, inhibition; pKd 8.9; human; PMID 31059256)
2. discoidin domain receptor tyrosine kinase 1 [DDR1] (inhibitor, inhibition; pKd 8.7; human; PMID 31059256)
3. discoidin domain receptor tyrosine kinase 2 [DDR2] (inhibitor, inhibition; pKd 8.0; human; PMID 31059256)
4. platelet derived growth factor receptor beta [PDGFRB] (inhibitor, inhibition; pKd 7.8; human; PMID 31059256)
5. Raf-1 proto-oncogene, serine/threonine kinase [RAF1] (inhibitor, inhibition; pKd 8.4; human; PMID 31059256)

Ligand: naporafenib